Reaction: PMF [side 1] + fumarate [side 2] = PMF [side 2] + fumarate [side 1]
Mass and charge balanced. Transport between compartments.

The same reaction in each source database:
- BiGG: H+ [cytosol] + Fumarate [extracellular] = Fumarate [cytosol] + H+ [extracellular]
- ModelSEED: H+ [outside] + Fumarate [inside] = H+ [inside] + Fumarate [outside]

Names: FUMt3; fumaratetransportoutviaprotonantiport

Source identifiers: BiGG FUMt3, ModelSEED rxn10901
MetaNetX MNXR99714
